Curated chemical-gene interactions, Comparative Toxicogenomics Database
Organism: Periplaneta americana

The compound results in decreased activity of protein:
- ACHE (PMID 20109441)

Compound: methanethiosulfonate (MeSH C074502)
